(21Z,24Z,27Z,30Z,33Z)-hexatriacontapentaenoyl-CoA (cpd40407) in ModelSEED biochemistry

formula C57H92N7O17P3S, charge -4; SMILES CC/C=C\C/C=C\C/C=C\C/C=C\C/C=C\CCCCCCCCCCCCCCCCCCCC(=O)SCCNC(=O)CCNC(=O)[C@H](O)C(C)(C)COP(=O)([O-])OP(=O)([O-])OC[C@H]1O[C@@H](n2cnc3c(N)ncnc32)[C@H](O)[C@@H]1OP(=O)([O-])[O-]; InChIKey JDXCYLYZGNBUBN-WHAHIZGXSA-J

Synonyms: (21Z,24Z,27Z,30Z,33Z)-hexatriacontapentaenoyl-coenzyme A(4-); 21cis,24cis,27cis,30cis,33cis-hexatriacontapentaenoyl-CoA(4-); 3'-phosphonatoadenosine 5'-{3-[(3R)-4-({3-[(2-{[(21Z,24Z,27Z,30Z,33Z)-hexatriaconta-21,24,27,30,33-pentaenoyl]sulfanyl}ethyl)amino]-3-oxopropyl}amino)-3-hydroxy-2,2-dimethyl-4-oxobutyl] diphosphate}; C36:5(omega-3)-CoA(4-)

ChEBI 74262

Formed in:
- NADPH + H+ + (2E,21Z,24Z,27Z,30Z,33Z)-hexatriacontahexaenoyl-CoA => NADP + (21Z,24Z,27Z,30Z,33Z)-hexatriacontapentaenoyl-CoA (rxn51008)
Consumed in:
- H+ + Malonyl-CoA + (21Z,24Z,27Z,30Z,33Z)-hexatriacontapentaenoyl-CoA <=> CoA + CO2 + 3-oxo-(23Z,26Z,29Z,32Z,35Z)-octatriacontapentaenoyl-CoA (rxn50560)